Automatic matches of the figure's words to Homo sapiens gene names (unchecked): BOC, SALL1, JBS, UBR1, DCC, SMAD9, CAT, CRAT, GLYAT, DUOXA1

Caption: a) Final synthetic pathway leading to compounds 1 a–b. The reactions are reported on stereoisomers “a” for clarity sake, but the same approach was applied on the homoallylic alcohol 8 b. b) Failed synthetic attempts toward the synthesis of 1 c–d.
Paper: Design and Synthesis of New Withaferin A Inspired Hedgehog Pathway Inhibitors. Elisa Bonandi, et al. Chemistry. 2021 Jun 4;27(32):8350-8357. PMC8251939, S4
Pathway figure: Design and Synthesis of New Withaferin A Inspired Hedgehog Pathway Inhibitors
